Schematic representation of the signaling pathway mediating PEITC selective lethality to malignant glioma cells
MiR-135a and MRP1 play pivotal roles in the selective lethality of phenethyl isothiocyanate to malignant glioma cells. Taolan Zhang, et al. Am J Cancer Res. 2016;6(5):957-972. PMC4889712, F7

Possible Homo sapiens genes, matched automatically to the figure's text: BAX, TCF12, TNFRSF10B, CD9, STAT6
